Pathway figure: Different perspectives for monitoring nociception during general anesthesia
Paper: Different perspectives for monitoring nociception during general anesthesia. Pablo Martinez-Vazquez, et al. Korean J Anesthesiol. 2022 Apr;75(2):112-123. PMC8980281, F2

Caption: Simplified illustration of the general pathway of nociception. Anterolateral ascending spinothalamic nociceptive transmission path (black line) and descending modulatory path (blue line). Locations of action of the nociception processes (transduction, transmission, modulation, and perception) and most noteworthy related substances. NSAID: non-steroidal anti-inflammatory drug, NMDA: N-Methyl-D-aspartate receptor.
